Schematic overview of ginsenosides-mediated genomic and non-genomic pathways
Pharmacogenomics and the Yin/Yang actions of ginseng: anti-tumor, angiomodulating and steroid-like activities of ginsenosides. Patrick Ying Kit Yue, et al. Chin Med. 2007;2:6-6. PMC1876803, F6

Schematic overview of ginsenosides-mediated genomic and non-genomic pathways. Ginsenosides possess a steroid-like skeleton composed of four trans-rings with different degrees of glyco-substitution. They are amphipathic in nature and can exhibit their actions at different cellular locations; such as the plasma membrane, cytosol and nucleus. Through the non-genomic pathway (indicated by red arrows), (i) they can initiate their actions by binding with the transmembrane receptors (e.g. ATPase pump, ion transporters and channels, voltage-gated channels and G-proteins) and subsequently activating the associated downstream signaling cascades. Moreover, they can intercalate into the plasma membrane resulting in an alteration of membrane fluidity and a trigger of a series of cellular responses. (ii) binding with steroid hormone receptors (SHRs) including glucocorticoid receptor (GR), estrogen receptor (ER), progesterone receptor (PR), androgen receptor (AR) and mineralocorticoid receptor (MR) present inside or outside the nucleus by using their hydrophobic backbone is another alternative to trigger downstream cellular responses. Those activated (phosphorylated) SHRs can activate the target molecules through a signaling cascade that brings about various cellular responses. (iii) the ligand-bound SHRs can translocate into the nucleus, where they regulate gene transcription by binding with the specific Response Elements (XRE). This is the so called 'genomic pathway' (indicated by blue arrows). Consequently, the altered gene products can affect the final cellular responses.
